notum1a (ZFIN:ZDB-GENE-120807-2)
Organism: Danio rerio
Type: Gene Ontology causal activity model

Annotated activities:
- notum1a acts causally upstream of or within anterior/posterior pattern specification [mutant phenotype: PMID 23293289]
- notum1a acts causally upstream of or within neural tube patterning [mutant phenotype: PMID 22669824]
- notum1a acts causally upstream of or within negative regulation of canonical Wnt signaling pathway [genetic interaction: PMID 22669824]